Type: small molecule
Organism: Homo sapiens

Curated causal relations that act on it:
- CYP21A2 (Steroid 21-hydroxylase) up-regulates the quantity of [this small molecule] by chemical modification.
  Evidence (PMID 25855791; Homo sapiens, zona glomerulosa): Cytochrome P450 (P450)4 21A2 is the major steroid 21-hydroxylase, which catalyzes the 21-hydroxylation of progesterone and 17alpha-hydroxyprogesterone (17alpha-OH-progesterone) to form [this small molecule] and 11-deoxycortisol, respectively
- progesterone (small molecule) up-regulates the quantity of [this small molecule] as its precursor.
  Evidence (PMID 25855791; Homo sapiens, zona glomerulosa): Cytochrome P450 (P450)4 21A2 is the major steroid 21-hydroxylase, which catalyzes the 21-hydroxylation of progesterone and 17alpha-hydroxyprogesterone (17alpha-OH-progesterone) to form [this small molecule] and 11-deoxycortisol, respectively
- CYP11B1 (Cytochrome P450 11B1, mitochondrial) down-regulates the quantity of [this small molecule] by chemical modification.
  Evidence (PMID 33117906; Homo sapiens, zona glomerulosa): The zona glomerulosa lacks the 17alpha-hydroxylase enzyme, committing pregnenolone to the exclusive production of aldosterone. In the adrenal steroidogenic pathway, 21-hydroxylase (P450c21) catalyzes the conversion of 17-hydroxyprogesterone (17OHP) to 11-deoxycortisol to form cortisol and the conversion of progesterone to [this small molecule] to form aldosterone
- CYP11B2 (Cytochrome P450 11B2, mitochondrial) down-regulates the quantity of [this small molecule] by chemical modification.
  Evidence (PMID 33117906; Homo sapiens, zona glomerulosa): The zona glomerulosa lacks the 17alpha-hydroxylase enzyme, committing pregnenolone to the exclusive production of aldosterone. In the adrenal steroidogenic pathway, 21-hydroxylase (P450c21) catalyzes the conversion of 17-hydroxyprogesterone (17OHP) to 11-deoxycortisol to form cortisol and the conversion of progesterone to [this small molecule] to form aldosterone

Regulated entity: 11-deoxycorticosterone
Identifier: CHEBI:16973